MNXR154692: reaction in the MetaNetX namespace

Reaction: 2-aminoprop-2-enoate + H2O = pyruvate + NH4(+)
Not balanced or not checked.
Compounds:
- 2-aminoprop-2-enoate (MNXM1092484; biggM:a2m2prpnte)
- H2O (WATER; mnx:WATER), H2O, charge 0, SMILES [H]O[H]
- pyruvate (MNXM23; chebi:15361), C3H3O3, charge -1, SMILES CC(=O)C(=O)[O-]
- NH4(+) (MNXM729302; chebi:28938), H4N, charge 1, SMILES [H][N+]([H])([H])[H]

The same reaction in each source database:
- BiGG APDH: Ammonium + Pyruvate = H+ + H2O H2O + 2-aminoprop-2-enoate
